GSK872
Rattus norvegicus, Comparative Toxicogenomics Database, MeSH C000633405

Interactions in context:
- GSK872 inhibits the reaction [1,3-dichloro-2-propanol results in increased secretion of LDHA protein] (PMID 36000575)
- GSK872 inhibits the reaction [1,3-dichloro-2-propanol results in increased expression of MLKL protein] (PMID 36000575)
- GSK872 inhibits the reaction [1,3-dichloro-2-propanol results in increased expression of RIPK3 protein] (PMID 36000575)
